Reaction: NADP+ + Prostaglandin F2alpha <-> H+ + NADPH + Prostaglandin D2 (SABIO-RK)
KEGG Reaction: R02684
MetaNetX Reaction: MNXR107666
Rhea Reaction: 10141
MetaCyc Reaction: 1.1.1.188-RXN

Bos taurus: prostaglandin-F synthase (EC 1.1.1.188), AKR1C3 (P05980). Source: A lung type prostaglandin F synthase is expressed in bovine liver: cDNA sequence and expression in E. coli (PMID 1339268).
  Prostaglandin D2 + NADPH + H+ => Prostaglandin F2alpha + NADP+; tissue lung; recombinant; pH 6.5, 37 °C; concentration(NADPH) 8e-05 M, Km(Prostaglandin D2) 0.0001 M, concentration(Prostaglandin D2) 0 to 0.001 M
Bos taurus: prostaglandin-F synthase (EC 1.1.1.188), AKR1C3 (P52897). Source: A lung type prostaglandin F synthase is expressed in bovine liver: cDNA sequence and expression in E. coli (PMID 1339268).
  NADPH + Prostaglandin D2 + H+ => Prostaglandin F2alpha + NADP+; tissue liver; recombinant; pH 6.5, 37 °C; concentration(NADPH) 8e-05 M, Km(Prostaglandin D2) 0.0002 M, concentration(Prostaglandin D2) 0 to 0.001 M